One subsystem of  (BioModels MODEL2408040003), a genome-scale metabolic model of an unnamed organism: 22 reactions and 21 genes.

reaction | equation | compartment | EC | gene rule | PMID
stearoyl-CoA desaturase (n-C18:0CoA -> n-C18:1CoA) | H + Nicotinamide adenine dinucleotide phosphate reduced + O2 + Stearyl CoA n C180CoA -> 2 H2O + Nicotinamide adenine dinucleotide phosphate + Oleoyl CoA n C1819CoA | cytosol | 1.14.19.1 | LdBPK_242340 or LdBPK_140520 | -
Oleoyl-CoA desaturase (n-C18:1CoA -> n-C18:2CoA) | H + Nicotinamide adenine dinucleotide phosphate reduced + O2 + Oleoyl CoA n C1819CoA -> 2 H2O + Nicotinamide adenine dinucleotide phosphate + Linoleoyl CoA n C1829 12CoA | cytosol | 1.3.1.35 | LdBPK_333420 | -
linoleoyl-coa desaturase (n-C18:3[9,12,15]CoA forming) | H + Nicotinamide adenine dinucleotide phosphate reduced + O2 + Linoleoyl CoA n C1829 12CoA -> 2 H2O + Nicotinamide adenine dinucleotide phosphate + alpha Linoyl CoA n C1839 12 15CoA | cytosol | 1.14.-.- | LdBPK_101460 | -
linoleoyl-coa desaturase (n-C18:3[6,9,12]CoA forming) | H + Nicotinamide adenine dinucleotide phosphate reduced + O2 + Linoleoyl CoA n C1829 12CoA -> 2 H2O + Nicotinamide adenine dinucleotide phosphate + gamma Linoyl CoA n C1836 9 12CoA | cytosol | 1.14.19.3 | LdBPK_367290 | -
gamma-linolenoyl-coa desaturase (n-C18:4[6,9,12,15]CoA forming) | H + Nicotinamide adenine dinucleotide phosphate reduced + O2 + gamma Linoyl CoA n C1836 9 12CoA -> 2 H2O + Nicotinamide adenine dinucleotide phosphate + Stearidonoyl CoA n C1846 9 12 15CoA | cytosol | 1.14.19.3 | LdBPK_367290 | -
fatty acyl-CoA synthase (n-C18:4CoA -> n-C20:4CoA) | 3 H + 2 Nicotinamide adenine dinucleotide phosphate reduced + Stearidonoyl CoA n C1846 9 12 15CoA + Malonyl_CoA -> H2O + 2 Nicotinamide adenine dinucleotide phosphate + Coenzyme_A + CO2 + 8 11 14 17 Eicosatetranoyl CoA n 2048 11 14 17CoA | cytosol | 2.3.1.86 | LdBPK_321220 | -
eicosatetranoyl-CoA desaturase (n-C20:5[5,8,11,14,17]CoA forming) | H + Nicotinamide adenine dinucleotide phosphate reduced + O2 + 8 11 14 17 Eicosatetranoyl CoA n 2048 11 14 17CoA -> 2 H2O + Nicotinamide adenine dinucleotide phosphate + 5 8 11 14 17 Eicosopentaenoyl CoA n 2055 8 11 14 17CoA | cytosol | 1.14.19.3 | LdBPK_071260 | -
fatty acyl-CoA synthase (n-C20:5CoA -> n-C22:5CoA) | 3 H + 2 Nicotinamide adenine dinucleotide phosphate reduced + 5 8 11 14 17 Eicosopentaenoyl CoA n 2055 8 11 14 17CoA + Malonyl_CoA -> H2O + 2 Nicotinamide adenine dinucleotide phosphate + Coenzyme_A + CO2 + 7 10 13 16 19 Docosopentaenoyl CoA n 2257 10 13 16 19CoA | cytosol | 2.3.1.86 | LdBPK_051160 | -
fatty acyl-CoA synthase (n-C18:3CoA -> n-C20:3CoA) | 3 H + 2 Nicotinamide adenine dinucleotide phosphate reduced + gamma Linoyl CoA n C1836 9 12CoA + Malonyl_CoA -> H2O + 2 Nicotinamide adenine dinucleotide phosphate + Coenzyme_A + CO2 + 8 11 14 Eicosatrienoyl CoA n 2038 11 14CoA | cytosol | 2.3.1.86 | LdBPK_321220 | -
eicosatrienoyl-CoA desaturase (n-C20:4[5,8,11,14]CoA forming) | H + Nicotinamide adenine dinucleotide phosphate reduced + O2 + 8 11 14 Eicosatrienoyl CoA n 2038 11 14CoA -> 2 H2O + Nicotinamide adenine dinucleotide phosphate + Arachidonyl CoA C204 CoA | cytosol | 1.14.19.3 | LdBPK_071260 | -
fatty acyl-CoA synthase (n-C20:4CoA -> n-C22:4CoA) | 3 H + 2 Nicotinamide adenine dinucleotide phosphate reduced + Arachidonyl CoA C204 CoA + Malonyl_CoA -> H2O + 2 Nicotinamide adenine dinucleotide phosphate + Coenzyme_A + CO2 + 7 10 13 16 Docosotetranoyl CoA n 2247 10 13 16CoA | cytosol | 2.3.1.86 | LdBPK_051160 | -
docosotetranoyl-coa desaturase (n-C22:5[4,7,10,13,16]CoA forming) | H + Nicotinamide adenine dinucleotide phosphate reduced + O2 + 7 10 13 16 Docosotetranoyl CoA n 2247 10 13 16CoA -> 2 H2O + Nicotinamide adenine dinucleotide phosphate + 4 7 10 13 16 Docosopentaenoyl CoA n 2254 7 10 13 16CoA | cytosol | 1.14.19.3 | LdBPK_141420 | -
docosopentaenoyl-coa desaturase (n-C22:6[4,7,10,13,16,19]CoA forming) | H + Nicotinamide adenine dinucleotide phosphate reduced + O2 + 4 7 10 13 16 Docosopentaenoyl CoA n 2254 7 10 13 16CoA -> 2 H2O + Nicotinamide adenine dinucleotide phosphate + Docosohexaenoyl CoA n 2264 7 10 13 16 19CoA | cytosol | 1.14.19.3 | LdBPK_141420 | -
fatty acyl-CoA desaturase (n-C20:4CoA -> n-C22:4CoA) | 3 H + Malonyl_CoA + 2 Nicotinamide adenine dinucleotide phosphate reduced + Arachidonyl CoA C204 CoA -> CO2 + Coenzyme_A + H2O + 2 Nicotinamide adenine dinucleotide phosphate + 7 10 13 16 Docosotetranoyl CoA n 2247 10 13 16CoA | E.R. | 2.3.1.86 | LdBPK_140770 or LdBPK_140800 or LdBPK_140790 | -
fatty acyl-CoA synthase (n-C6:0CoA), lumped reaction | 3 H + Malonyl_CoA + 2 Nicotinamide adenine dinucleotide phosphate reduced + Butanoyl_CoA -> CO2 + Coenzyme_A + H2O + 2 Nicotinamide adenine dinucleotide phosphate + Hexanoyl_CoA | E.R. | 2.3.1.86 | LdBPK_140660 or LdBPK_140680 or LdBPK_140670 | -
fatty acyl-CoA synthase (n-C8:0CoA), lumped reaction | 3 H + Malonyl_CoA + 2 Nicotinamide adenine dinucleotide phosphate reduced + Hexanoyl_CoA -> Octanoyl_CoA + CO2 + Coenzyme_A + H2O + 2 Nicotinamide adenine dinucleotide phosphate | E.R. | 2.3.1.86 | LdBPK_140660 or LdBPK_140680 or LdBPK_140670 | -
fatty acyl-CoA synthase (n-C10:0CoA) | 3 H + Malonyl_CoA + 2 Nicotinamide adenine dinucleotide phosphate reduced + Octanoyl_CoA -> CO2 + Coenzyme_A + Decanoyl_CoA + H2O + 2 Nicotinamide adenine dinucleotide phosphate | E.R. | 2.3.1.86 | LdBPK_140670 or LdBPK_140660 or LdBPK_140680 | -
fatty-acyl-CoA synthase (n-C12:0CoA) | 3 H + Malonyl_CoA + 2 Nicotinamide adenine dinucleotide phosphate reduced + Decanoyl_CoA -> CO2 + Coenzyme_A + H2O + 2 Nicotinamide adenine dinucleotide phosphate + Dodecanoyl CoA n C120CoA | E.R. | 2.3.1.86 | LdBPK_140700 | -
fatty-acyl-CoA synthase (n-C14:0CoA) | 3 H + Malonyl_CoA + 2 Nicotinamide adenine dinucleotide phosphate reduced + Dodecanoyl CoA n C120CoA -> CO2 + Coenzyme_A + H2O + 2 Nicotinamide adenine dinucleotide phosphate + Tetradecanoyl CoA n C140CoA | E.R. | 2.3.1.86 | LdBPK_140700 | -
fatty-acyl-CoA synthase (n-C16:0CoA) | 3 H + Malonyl_CoA + 2 Nicotinamide adenine dinucleotide phosphate reduced + Tetradecanoyl CoA n C140CoA -> CO2 + Coenzyme_A + H2O + 2 Nicotinamide adenine dinucleotide phosphate + Palmitoyl CoA n C160CoA | E.R. | 2.3.1.86 | LdBPK_140740 or LdBPK_140710 or LdBPK_140760 or LdBPK_140750 | -
fatty-acyl-CoA synthase (n-C18:0CoA) | 3 H + Malonyl_CoA + 2 Nicotinamide adenine dinucleotide phosphate reduced + Palmitoyl CoA n C160CoA -> CO2 + Coenzyme_A + H2O + 2 Nicotinamide adenine dinucleotide phosphate + Stearyl CoA n C180CoA | E.R. | 2.3.1.86 | LdBPK_140740 or LdBPK_140750 or LdBPK_140710 or LdBPK_140760 | -
acetyl-CoA carboxylase | Acetyl_CoA + ATP + Bicarbonate <-> H + ADP + Phosphate + Malonyl_CoA | mitochondria | 6.4.1.2 | LdBPK_313080 | -

Genes: LdBPK_242340, LdBPK_140520, LdBPK_333420, LdBPK_101460, LdBPK_367290, LdBPK_071260, LdBPK_141420, LdBPK_140670, LdBPK_140660, LdBPK_140680, LdBPK_140700, LdBPK_140740, LdBPK_140710, LdBPK_140760, LdBPK_140750, LdBPK_321220, LdBPK_051160, LdBPK_140770, LdBPK_140800, LdBPK_140790, LdBPK_313080

Subsystem: *Fatty Acid Elongation